Pathway figure: Signaling pathway analysis for Theophylline, an antagonist of adenosine A2a receptor for drug abuse
Paper: Insight of Captagon Abuse by Chemogenomics Knowledgebase-guided Systems Pharmacology Target Mapping Analyses. Nan Wu, et al. Sci Rep. 2019;9:2268. PMC6381188, F3
Automatic matches of the figure's words to Homo sapiens gene names (unchecked): CREB1, PRKACA, OPN1LW, FOSB, PRKACB, MFAP1, PRKAR1A, PRKAR2A, PRKACG, PRKAR2B, PRKAR1B

Caption: Signaling pathway analysis for Theophylline, an antagonist of adenosine A2a receptor for drug abuse. The inhibition of adenosine A2a receptor by theophylline can reduce the expression of CREB1. We hypothesized that the crosstalk of the pathway between Amphetamine and Theophylline, that is, the reduced expression of CREB1 decreasing the FosB accumulation, will help explain the experimental results that Theophylline reduces the behavioral sensitization to repeated amphetamine exposure.
